# glycosaminoglycan degradation locus of Bacillus subtilis (PUL0591)

Experimentally studied polysaccharide utilization locus (dbCAN-PUL).
Substrate: glycosaminoglycan
Direction: degradation
Organism: Bacillus subtilis
Genome: NC_000964.3, 3594242-3598020
Loci: hprk-nagA-nagBA-nagR
Evidence: growth assay, Northern Blot
PMID: 23667565
CAZyme families: CE9
Paper: The use of amino sugars by Bacillus subtilis: presence of a unique operon for the catabolism of glucosamine. 23667565, PLoS One. 2013 May 8;8(5):e63025. doi: 10.1371/journal.pone.0063025. Print 2013.

B. subtilis grows more rapidly using the amino sugar glucosamine as carbon source, than with N-acetylglucosamine. Genes for the transport and metabolism of N-acetylglucosamine (nagP and nagAB) are found in all the sequenced Bacilli (except Anoxybacillus flavithermus). In B. subtilis there is an additional operon (gamAP) encoding second copies of genes for the transport and catabolism of glucosamine. We have developed a method to make multiple deletion mutations in B. subtilis employing an excisable spectinomycin resistance cassette. Using this method we have analysed the contribution of the different genes of the nag and gam operons for their role in utilization of glucosamine and N-acetylglucosamine. Faster growth on glucosamine is due to the presence of the gamAP operon, which is strongly induced by glucosamine. Although the gamA and nagB genes encode isozymes of GlcN6P deaminase, catabolism of N-acetylglucosamine relies mostly upon the gamA gene product. The genes for use of N-acetylglucosamine, nagAB and nagP, are repressed by YvoA (NagR), a GntR family regulator, whose gene is part of the nagAB yvoA(nagR) operon. The gamAP operon is repressed by YbgA, another GntR family repressor, whose gene is expressed divergently from gamAP. The nagAB yvoA synton is found throughout the Bacilli and most firmicutes. On the other hand the ybgA-gamAP synton, which includes the ybgB gene for a small protein of unknown provenance, is only found in B. subtilis (and a few very close relatives). The origin of ybgBA-gamAP grouping is unknown but synteny analysis suggests lateral transfer from an unidentified donor. The presence of gamAP has enabled B. subtilis to efficiently use glucosamine as carbon source.

Genes in order:

BSU_35000 (hprK), 1-933 (-): serine/threonine protein kinase/phosphorylase (pyrophosphate-producing)
BSU_35010 (nagA), 1115-2305 (+): CAZyme, CE9
BSU_35020 (nagBA), 2302-3030 (+): glucosamine-6-phosphate isomerase
BSU_35030 (nagR), 3048-3779 (+): transcription factor, GntR,DBD-SUPERFAMILY + 0037767